Gut microbiota‐mediated regulation of essential immune cell populations
Targeting gut microbiota and metabolites in cancer radiotherapy. Shuling Ma, et al. Clin Transl Med. 2025 Oct;15(10). PMC12483842, F3

Gut microbiota‐mediated regulation of essential immune cell populations. (A) Hhep drives a shift towards higher numbers of CD4⁺ Tfh cells and fewer Tregs. These Hhep‐specific Tfh cells facilitate the maturation of tertiary lymphoid structures and strengthen anti‐tumour immunity. (B) Streptococcus lutetiensis is enriched within tumour tissues of patients with GC. This bacterium suppresses IL‐17 signalling while elevating ROS production via activation of the Nrf2–HO‐1/NQO‐1 pathway. Consequently, it reduces the population of CD8⁺ IL‐17A⁺ TRM cells, thereby significantly impacting anti‐tumour immunity. (C) By decreasing the presence of pro‐inflammatory M1 macrophages and CD8⁺ T cells, and by rebalancing Th17 and Treg cell populations, LGG helps mitigate radiation‐induced damage to the intestine and reestablishes immune homeostasis. (D) In CRC, succinate produced by F. nucleatum disrupts the cGAS–STING–IFN‐β signalling pathway and lowers intratumoral Th1 chemokine levels. Simultaneously, it triggers the SUCNR1–HIF‐1α–EZH2 cascade, dampening CD8⁺ T‐cell responses and ultimately reducing the tumour's responsiveness to anti‐PD‐1 monoclonal antibody treatment. GC, gastric cancer; M1, M1 macrophages; M2 macrophages, alternatively activated; Tfh, T follicular helper cells; TLS, tertiary lymphoid structures; Treg, Regulatory T cells; TRM, tissue‐resident memory T cells. Source: Created with BioRender.com

Possible Homo sapiens genes, matched automatically to the figure's text: TH, IL17A, GC, NQO1, EZH2, SUCNR1, CGAS
